Curated chemical-gene interactions, Comparative Toxicogenomics Database
Organism: Homo sapiens

Interactions in context:
- the compound binds to and results in decreased activity of ACHE protein (PMID 27297626)
- thioflavin T inhibits the reaction [the compound binds to ACHE protein] (PMID 27297626)

Compound: hopeahainol A (MeSH C526863)
